A compound

Properties:
Formula: C4H8N2O4
Exact mass: 148.0484
Mol weight: 148.12

Reactions:
L-Asparagine + 2-Oxoglutarate + Oxygen <=> this compound + Succinate + CO2 (R10446, EC 1.14.11.39)

The compound described above: (2S,3S)-3-Hydroxyasparagine
KEGG compound C20631

Cross-references:
PubChem: 172232355
PDB-CCD: AHB[PDBj]
